Complex: Ikbke-Tank-Tbk1 complex
Organism: Mus musculus
Source: CORUM 5.0

Subunits:
1. Ikbke
2. Tank
3. Tbk1